MNXR111710: R08132

Reaction: 3-dehydro-2,22,25-deoxyecdysone (MNXM5425) = 7-dehydrocholesterol (MNXM730454)
Not balanced or not checked.

The same reaction in each source database:
- KEGG R08132: 7-Dehydrocholesterol <=> 14alpha-Hydroxy-5beta-cholest-7-ene-3,6-dione
- ModelSEED rxn11518 (R08132): Provitamin D3 = Diketol
